An enzyme

## Reaction
  acetylsalicylate + H2O = salicylate + acetate

## Reactions in KEGG
  Aspirin + H2O <=> Salicylate + Acetate (R02942)

## Substrates
  acetylsalicylate; H2O

## Products
  salicylate; acetate

This enzyme is acetylsalicylate deacetylase.
EC 3.1.1.55
Class: Hydrolases > Acting on ester bonds > Carboxylic-ester hydrolases
Systematic name: acetylsalicylate O-acetylhydrolase
Also called: aspirin esterase; aspirin esterase; acetylsalicylic acid esterase; aspirin hydrolase

## Comment
  Not identical with EC 3.1.1.1 (carboxylesterase), EC 3.1.1.2 (arylesterase), EC 3.1.1.7 (acetylcholinesterase) or EC 3.1.1.8 (cholinesterase). The activity of the liver cytosol enzyme is highest with acetyl esters of aryl alcohols, and thioesters are also hydrolysed; the microsomal enzyme also hydrolyses some other negatively charged esters, with highest activity on esters of salicylate with long-chain alcohols.

## History
  EC 3.1.1.55 created 1986, modified 1989

## References
  Ali B and Kaur S. Mammalian tissue acetylsalicylic acid esterase(s): identification, distribution and discrimination from other esterases. J Pharmacol Exp Ther 226:589-94 (1983) PMID:6875867
  Kim DH et al. Aspirin hydrolyzing esterases from rat liver cytosol. Biochem Pharmacol 40:481-7 (1990) PMID:2383281
  White KN and Hope DB. Partial purification and characterization of a microsomal carboxylesterase specific for salicylate esters from guinea-pig liver. Biochim Biophys Acta 785:138-47 (1984) PMID:6704404
